# PMT1-PMT3 dolichyl-phosphate-mannose-protein mannosyltransferase complex
Organism: Saccharomyces cerevisiae S288C
Complex Portal accession: CPX-3037
Assembly: Heterodimer

Initiates protein O-mannosylation by catalyzing the transfer of a mannosyl residue from dolichol-phosphate-beta-D-Mannose to Ser and Thr residues of proteins in an alpha-D-mannosidic linkage. Some proteins with moderate Ser/Thr content are O-mannosylated when they are not properly folded. In the endoplasmic reticulum this removes them from folding cycles by reducing engagement with the KAR2 chaperone (P164740). O-mannosyl glycans are important for the stability, localization and/or function of various secretory and membrane proteins and hence cell wall integrity. Acts on both soluble and membrane proteins.

Properties: Endoplasmic reticulum membrane glycoproteins comprising seven transmembrane spanning domains. An Asp-Glu motif in the hydrophilic loop between transmembrane domain 1 and 2 is required for dimerization.

Gene Ontology: endoplasmic reticulum membrane (GO:0005789); dolichyl-phosphate-mannose-protein mannosyltransferase activity (GO:0004169); protein O-linked mannosylation (GO:0035269); dolichyl-phosphate-mannose-protein mannosyltransferase Pmt1p-Pmt3p dimer complex (GO:0097583); fungal-type cell wall biogenesis (GO:0009272); regulation of endoplasmic reticulum unfolded protein response (GO:1900101)

Components:
- PMT1 (Dolichyl-phosphate-mannose--protein mannosyltransferase 1, UniProt P33775), 1 copy
- PMT3 (Dolichyl-phosphate-mannose--protein mannosyltransferase 3, UniProt P47190), 1 copy

EC: 2.4.1.109
Rhea reactions: RHEA:17377
Evidence: physical interaction evidence used in manual assertion (ECO:0000353); intact:EBI-457843
References: PMID 23434682